# microRNA 15b
KEGG ortholog K16987
Symbol: MIR15B

[Pathways]
- MicroRNAs in cancer (map05206)

[Functional classification]
- KEGG Orthology (KO) > Brite Hierarchies > Protein families: signaling and cellular processes > Exosome
- KEGG Orthology (KO) > Brite Hierarchies > RNA family > Non-coding RNAs
- Exosome > Exosomal RNA > Exosomal RNA of lung cancer cells
- Exosome > Exosomal RNA > Exosomal RNA of other cancer cells
- Non-coding RNAs > Small non-coding RNA > Micro RNA

[Genes in model organisms]
- Homo sapiens (human): MIR15B
- Mus musculus (house mouse): Mir15b
- Rattus norvegicus (rat): Mir15b
- Danio rerio (zebrafish): dre-mir-15b

[References]
- Finnerty JR et al. The miR-15/107 group of microRNA genes: evolutionary biology, cellular functions, and roles in human diseases. J Mol Biol 402:491-509 (2010) doi:10.1016/j.jmb.2010.07.051
